Relations of Homo sapiens ADO in KEGG, through Pathway Commons
These relations were computed from reaction records, so a cited paper may support only one of the underlying steps.

ADO catalyses a step that follows the step catalysed by VNN2 [PMID 17581819].